iIS312_Trypomastigote: *Fructose and mannose metabolism
Organism: Trypanosoma cruzi Dm28c
5 reactions and 6 genes.

1. Phosphomannomutase (PMANM), EC 5.4.2.8
   D-Mannose 1-phosphate ⇌ D-Mannose 6-phosphate  (cytosol)
   Genes: TCDM_06540

2. Mannose-6-phosphate isomerase (MAN6PI), EC 5.3.1.8
   D-Mannose 6-phosphate ⇌ D-Fructose 6-phosphate  (cytosol)
   Genes: TCDM_05062

3. 6 phosphofructo 2 kinase (PFK26), EC 2.7.1.105
   ATP C10H12N5O13P3 + D-Fructose 6-phosphate → ADP C10H12N5O10P2 + D Fructose 2 6 bisphosphate + H+  (cytosol)
   Genes: TCDM_00348 or TCDM_01740

4. Fructose 2 6 bisphosphate 2 phosphatase (FBP26), EC 3.1.3.46
   D Fructose 2 6 bisphosphate + H2O → D-Fructose 6-phosphate + Phosphate  (cytosol)
   Genes: TCDM_01231 Closed in the default model.

5. Mannose-1-phosphate guanylyltransferase (MAN1PT1)
   GTP + H+ + D-Mannose 1-phosphate → GDP D mannose + Diphosphate  (cytosol)
   Genes: TCDM_10698

Genes: TCDM_05062, TCDM_06540, TCDM_10698, TCDM_00348, TCDM_01740, TCDM_01231